Alphazurine FG
KEGG compound C20336

[Properties]
- Formula: C37H34N2O9S3. 2NH4
- Exact mass: 782.2114
- Mol weight: 782.95

[Cross-references]
- CAS: 2650-18-2
- PubChem: 163312074
